A compound

Properties
* Formula: C49H76O15
* Exact mass: 904.5184
* Mol weight: 905.12

Reactions
* Avermectin A2a monosaccharide + dTDP-L-oleandrose <=> this compound + dTDP (R06487, EC 2.4.1.-)

Pathways
* Biosynthesis of 12-, 14- and 16-membered macrolides (map00522)

Classification
* Lipids > PK  Polyketides > PK04 Macrolides and lactone polyketides

This compound is Avermectin A2a.
KEGG compound C11976
Also called: Avermectin A1a, 22,23-dihydro-23-hydroxy-, (23S)-

Cross-references
* CAS: 65195-53-1
* PubChem: 14137
* ChEBI: 29528
* LIPIDMAPS: LMPK04000023
* J-GLOBAL: J33.373E
